ZFAND3: innate immunity interactions
Curated in InnateDB. Organism: Homo sapiens.

UBC interacts with ZFAND3 (physical association). pull down, epithelial cell, embryonic kidney cell line, PMID 19285159; affinity chromatography technology, PMID 19285159
ZFAND3 physically interacts with UBC (physical interaction). protein array, PMID 19285159; pull down, PMID 19285159